Organism: Thermotogales bacterium TBF 19.5.1
Source: RegPrecise 3
Regulator type: RNA regulatory element
Size: 7 genes in 1 operons
Method: comparative genomics reconstruction; positions are relative to the first gene's start codon

Regulated operons:
- asd-dapF-dapA-dapB-dapD-lysC-argD. Element: TTTACCCCACAGAGG... at -259 (score 95.3). Genes: asd (Kole_0108): Aspartate-semialdehyde dehydrogenase (EC 1.2.1.11); dapF (Kole_0107): Diaminopimelate epimerase (EC 5.1.1.7); dapA (Kole_0106): Dihydrodipicolinate synthase (EC 4.2.1.52); dapB (Kole_0105): Dihydrodipicolinate reductase (EC 1.3.1.26); dapD (Kole_0104): 2,3,4,5-tetrahydropyridine-2,6-dicarboxylate N-acetyltransferase (EC 2.3.1.89); lysC (Kole_0103): Aspartokinase (EC 2.7.2.4); argD (Kole_0102): Acetylornithine aminotransferase (EC 2.6.1.11).

Regulon: Lysine regulon
Biological process: Lysine biosynthesis
Effector: Lysine
Regulator family: RF00168
Regulog: Lysine - Thermotogales
